RHEA:56676: hydroxycinnamoyl-CoA reductase

Enzyme classification: EC 1.3.1.117, hydroxycinnamoyl-CoA reductase
Equation: dihydroferuloyl-CoA + NADP(+) = (E)-feruloyl-CoA + NADPH + H(+)
Left side:
- dihydroferuloyl-CoA [dihydroferuloyl-CoA(4−)]: CHEBI:140640; formula C31H42N7O19P3S, charge -4; SMILES COc1cc(CCC(=O)SCCNC(=O)CCNC(=O)[C@H](O)C(C)(C)COP(=O)([O-])OP(=O)([O-])OC[C@H]2O[C@@H](n3cnc4c(N)ncnc43)[C@H](O)[C@@H]2OP(=O)([O-])[O-])ccc1O
- NADP(+) [NADP(3−)]: CHEBI:58349; formula C21H25N7O17P3, charge -3; SMILES NC(=O)c1ccc[n+]([C@@H]2O[C@H](COP(=O)([O-])OP(=O)([O-])OC[C@H]3O[C@@H](n4cnc5c(N)ncnc54)[C@H](OP(=O)([O-])[O-])[C@@H]3O)[C@@H](O)[C@H]2O)c1
Right side:
- (E)-feruloyl-CoA [trans-feruloyl-CoA(4−)]: CHEBI:87305; formula C31H40N7O19P3S, charge -4; SMILES COc1cc(/C=C/C(=O)SCCNC(=O)CCNC(=O)[C@H](O)C(C)(C)COP(=O)([O-])OP(=O)([O-])OC[C@H]2O[C@@H](n3cnc4c(N)ncnc43)[C@H](O)[C@@H]2OP(=O)([O-])[O-])ccc1O
- NADPH [NADPH(4−)]: CHEBI:57783; formula C21H26N7O17P3, charge -4; SMILES NC(=O)C1=CN([C@@H]2O[C@H](COP(=O)([O-])OP(=O)([O-])OC[C@H]3O[C@@H](n4cnc5c(N)ncnc54)[C@H](OP(=O)([O-])[O-])[C@@H]3O)[C@@H](O)[C@H]2O)C=CC1
- H(+) [hydron]: CHEBI:15378; formula H, charge 1; SMILES [H+]
Reaction SMILES (left to right): COC1=C(O)C=CC(CCC(=O)SCCNC(=O)CCNC(=O)[C@H](O)C(C)(C)COP(=O)([O-])OP(=O)([O-])OC[C@H]2O[C@@H](N3C=NC4=C3N=CN=C4N)[C@H](O)[C@@H]2OP(=O)([O-])[O-])=C1.NC(=O)C1=CC=C[N+]([C@@H]2O[C@H](COP(=O)([O-])OP(=O)([O-])OC[C@H]3O[C@@H](N4C=NC5=C4N=CN=C5N)[C@H](OP(=O)([O-])[O-])[C@@H]3O)[C@@H](O)[C@H]2O)=C1>>COC1=C(O)C=CC(/C=C/C(=O)SCCNC(=O)CCNC(=O)[C@H](O)C(C)(C)COP(=O)([O-])OP(=O)([O-])OC[C@H]2O[C@@H](N3C=NC4=C3N=CN=C4N)[C@H](O)[C@@H]2OP(=O)([O-])[O-])=C1.NC(=O)C1=CN([C@@H]2O[C@H](COP(=O)([O-])OP(=O)([O-])OC[C@H]3O[C@@H](N4C=NC5=C4N=CN=C5N)[C@H](OP(=O)([O-])[O-])[C@@H]3O)[C@@H](O)[C@H]2O)C=CC1.[H+]
Status: approved, chemically balanced.
Cross-references: MetaCyc RXN-19599; KEGG R12113

Literature: PMID:25152451
